Pathway: glycosylphosphatidylinositol-anchor biosynthesis
Organism: Rattus norvegicus (Rat)

Class: Glycolipid biosynthesis

Member: Phosphatidylinositol N-acetylglucosaminyltransferase subunit C, gene Pigc, UniProt Q5PQQ4
  Location: Endoplasmic reticulum membrane; Multi-pass membrane protein
  Function: Part of the glycosylphosphatidylinositol-N-acetylglucosaminyltransferase (GPI-GnT) complex that catalyzes the transfer of N-acetylglucosamine from UDP-N-acetylglucosamine to phosphatidylinositol and participates in the first step of GPI biosynthesis.
  Evidence for the pathway: by similarity
Member: N-acetylglucosaminyl-phosphatidylinositol de-N-acetylase, gene Pigl, UniProt O35790, EC 3.5.1.89
  a 6-(N-acetyl-alpha-D-glucosaminyl)-1-(1,2-diacyl-sn-glycero-3-phospho)-1D-myo-inositol + H2O => a 6-(alpha-D-glucosaminyl)-1-(1,2-diacyl-sn-glycero-3-phospho)-1D-myo-inositol + acetate [RHEA:11660] PMID:10085243
  Location: Endoplasmic reticulum membrane; Single-pass type I membrane protein
  Function: Catalyzes the second step of glycosylphosphatidylinositol (GPI) biosynthesis, which is the de-N-acetylation of N-acetylglucosaminyl-phosphatidylinositol.
  Evidence for the pathway: experimental (PMID:10085243, PMID:9188481)
Member: GPI alpha-1,4-mannosyltransferase I, catalytic subunit, gene Pigm, UniProt Q9EQY6, EC 2.4.1.-
  a 2-acyl-6-alpha-D-glucosaminyl-1-(1-radyl,2-acyl-sn-glycero-3-phospho)-1D-myo-inositol + a di-trans,poly-cis-dolichyl beta-D-mannosyl phosphate => a 2-acyl-6-(alpha-D-mannosyl-(1->4)-alpha-D-glucosaminyl)-1-(1-radyl,2-acyl-sn-glycero-3-phospho)-1D-myo-inositol + a di-trans,poly-cis-dolichyl phosphate + H(+) [RHEA:60500] PMID:15635094
  Location: Endoplasmic reticulum membrane; Multi-pass membrane protein
  Function: Catalytic subunit of the glycosylphosphatidylinositol-mannosyltransferase I complex which catalyzes the transfer of the first mannose, via an alpha-1,4 bond from a dolichol-phosphate-mannose (Dol-P-Man) to a 2-acyl-6-alpha-D-glucosaminyl-1-(1-radyl,2-acyl-sn-glycero-3-phospho)-1D-myo-inositol (glucosaminyl acyl phosphatidylinositol, GlcN-(acyl)PI) intermediate to generate 2-acyl-6-(alpha-D-mannosyl-(1->4)-alpha-D-glucosaminyl)-1-(1-radyl,2-acyl-sn-glycero-3-phospho)-1D-myo-inositol (also termed H2) and participates in the sixth step of the glycosylphosphatidylinositol-anchor biosynthesis.
  Evidence for the pathway: experimental (PMID:15635094)
Member: GPI-anchor transamidase component PIGS, gene Pigs, UniProt Q5XI31
  Location: Endoplasmic reticulum membrane; Multi-pass membrane protein
  Function: Component of the glycosylphosphatidylinositol-anchor (GPI-anchor) transamidase (GPI-T) complex that catalyzes the formation of the linkage between a proprotein and a GPI-anchor and participates in GPI anchored protein biosynthesis.
  Evidence for the pathway: by similarity
Member: GPI-anchor transamidase component PIGU, gene Pigu, UniProt Q8CHJ1
  Location: Endoplasmic reticulum membrane; Multi-pass membrane protein
  Function: Component of the glycosylphosphatidylinositol-anchor (GPI-anchor) transamidase (GPI-T) complex that catalyzes the formation of the linkage between a proprotein and a GPI-anchor and participates in GPI anchored protein biosynthesis (PubMed:12802054). Binds the lipid portion of GPI-anchor. May act as an organizer in the transmembrane layer to recruit other subunits, and thus is essential for assembly of the complex (By similarity).
  Evidence for the pathway: experimental (PMID:12802054)
Member: GPI alpha-1,6-mannosyltransferase 2, gene Pigv, UniProt Q5KR61, EC 2.4.1.-
  a 2-acyl-6-(alpha-D-mannosyl-(1->4)-alpha-D-glucosaminyl)-1-(1-radyl,2-acyl-sn-glycero-3-phospho)-1D-myo-inositol + a di-trans,poly-cis-dolichyl beta-D-mannosyl phosphate => a 2-acyl-6-[alpha-D-mannosyl-(1->6)-alpha-D-mannosyl-(1->4)-alpha-D-glucosaminyl]-1-(1-radyl,2-acyl-sn-glycero-3-phospho)-1D-myo-inositol + a di-trans,poly-cis-dolichyl phosphate + H(+) [RHEA:60488]
  a 2-acyl-6-[2-phosphoethanolamine-alpha-D-mannosyl-(1->4)-alpha-D-glucosaminyl]-1-(1-radyl,2-acyl-sn-glycero-3-phospho)-1D-myo-inositol + a di-trans,poly-cis-dolichyl beta-D-mannosyl phosphate => a 2-acyl-6-[alpha-D-mannosyl-(1->6)-2-phosphoethanolamine-alpha-D-mannosyl-(1->4)-alpha-D-glucosaminyl]-1-(1-radyl,2-acyl-sn-glycero-3-phospho)-1D-myo-inositol + a di-trans,poly-cis-dolichyl phosphate + H(+) [RHEA:60992]
  Location: Endoplasmic reticulum membrane; Multi-pass membrane protein
  Evidence for the pathway: experimental (PMID:15623507)
Member: Glucosaminyl-phosphatidylinositol-acyltransferase PIGW, gene Pigw, UniProt Q7TSN4, EC 2.3.-.-
  a 6-(alpha-D-glucosaminyl)-1-(1,2-diacyl-sn-glycero-3-phospho)-1D-myo-inositol + a fatty acyl-CoA => a 2-acyl-6-alpha-D-glucosaminyl-1-(1,2-diacyl-sn-glycero-3-phospho)-1D-myo-inositol + CoA [RHEA:60496] PMID:14517336
  a 6-(alpha-D-glucosaminyl)-1-(1,2-diacyl-sn-glycero-3-phospho)-1D-myo-inositol + hexadecanoyl-CoA => a 2-hexadecanoyl-6-alpha-D-glucosaminy-1-(1,2-diacyl-sn-glycero-3-phospho)-1D-myo-inositol + CoA [RHEA:83759] PMID:14517336
  Location: Endoplasmic reticulum membrane; Multi-pass membrane protein
  Function: Acyltransferase that catalyzes the acyl transfer from an acyl-CoA at the 2-OH position of the inositol ring of a 6-(alpha-D-glucosaminyl)-1-(1,2-diacyl-sn-glycero-3-phospho)-1D-myo-inositol (glucosaminyl phosphatidylinositol, GlcN-PI) to generate a 2-acyl-6-alpha-D-glucosaminyl-1-(1,2-diacyl-sn-glycero-3-phospho)-1D-myo-inositol (glucosaminyl acyl phosphatidylinositol, GlcN-(acyl)PI) and participates in the fourth step of GPI-anchor biosynthesis (PubMed:14517336). Required for the transport of GPI-anchored proteins to the plasma membrane (By similarity). Acylation during GPI-anchor biosynthesis is not essential for the subsequent mannosylation and is usually removed soon after the attachment of GPIs to proteins (PubMed:14517336).
  Evidence for the pathway: experimental (PMID:14517336)
Member: GPI alpha-1,4-mannosyltransferase I, stabilizing subunit, gene Pigx, UniProt Q60GF7
  Location: Endoplasmic reticulum membrane; Single-pass type I membrane protein
  Function: Stabilizing subunit of the glycosylphosphatidylinositol-mannosyltransferase I complex which catalyzes the transfer of the first mannose, via an alpha-1,4 bond from a dolichol-phosphate-mannose (Dol-P-Man) to the glucosaminyl acyl phosphatidylinositol (GlcN-(acyl)PI) intermediate to generate alpha-D-Man-(1->4)-alpha-D-GlcN-(1->6)-(1-radyl,2-acyl-sn-glycero-3-phospho)-2-acyl-inositol and participates in the sixth step of the glycosylphosphatidylinositol-anchor biosynthesis (PubMed:15635094). Probably acts by stabilizing the mannosyltransferase PIGM (PubMed:15635094).
  Evidence for the pathway: experimental (PMID:15635094)
